Reconstructed Genome-Scale Metabolic Model Characterizes Adaptive Metabolic Flux Changes in Peripheral Blood Mononuclear Cells in Severe COVID-19 Patients
Reconstructed Genome-Scale Metabolic Model Characterizes Adaptive Metabolic Flux Changes in Peripheral Blood Mononuclear Cells in Severe COVID-19 Patients. Hao Tang, et al. Int J Mol Sci. 2022 Oct;23(20):12400. PMC9604493, F4

Visualization of flux differences in peripheral blood mononuclear cell (PBMC) metabolic reactions between severe coronavirus disease 2019 (COVID-19) patients and healthy humans. The main differential metabolic pathways were shown in different block colors. The arrow color and thickness indicated the degree of flux difference. PPP, pentose phosphate pathway; Nucleotide, nucleotide/purine/pyrimidine metabolism; MAS, malate-aspartate shuttle; TCA, tricarboxylic acid cycle; OXPHOS, oxidative phosphorylation; FA, folate metabolism; Retinol, retinol metabolism and transport; LacCer, lactosylceramide metabolism and transport; Gln, glutamine transport.
